Transport systems of one family in the Transporter Classification Database (α-Type Channels).

Pore-forming protein after proteolysis to yield peptides. Four such peptides have been released and shown to form pores in the parasitophorous vacuole of T. gonadii (Jastrab and Darwin 2015; Bitew et al. 2024) (see family description). This protein is GRA47 (gene ID TGGT1_254000 = EPR59035.1) and has two TMSs near the N-terminus (residues 50 and 170) separated by a semi hydrophobic sequence that could resemble a P-loop as in members of the VIC (voltage-gated ion channel) (TC# 1.A.1) protein members. The same characteristic is observed for other members of this family.
  Example: PIL98022.1 pore-forming protein (peptide) of Toxoplasm gonadii
  Substrates: ion
  Protein: PIL98022.1 - hypothetical protein TGCOUG_254000 - Toxoplasma gondii COUG

Uncharacterized protein of 544 aas with 2 TMSs and a possibly P-loop between them.
  Example: UP of Neospora caninum Liverpool
  Protein: XP_003880395.1 - conserved hypothetical protein - Neospora caninum Liverpool

Uncharacterized protein of 521 aas and 2 TMSs at residues 50 and 220 with a possible P-loop between them.
  Example: UP of Besnoitia besnoiti
  Protein: XP_029216690.1 - hypothetical protein BESB_012930 - Besnoitia besnoiti - 2 TMS

Uncharacterized protein of 417 aas with possibly 2 TMSs
  Example: UP of Cystoisospora suis
  Protein: XP_067926841.1 - uncharacterized protein CSUI_000976 - Cystoisospora suis - 2 TMS

Name of this entry: The Toxoplasm Pore-forming Peptide (TPP) Family (TC 1.A.148).